(R)-1,2-Epoxypropane (cpd08345) in ModelSEED biochemistry

formula C3H6O, charge 0, mass 58.0; SMILES C[C@@H]1CO1; InChIKey GOOHAUXETOMSMM-GSVOUGTGSA-N

Synonyms: (+)-methyloxirane; (+)-propylene oxide; (2R)-1,2-Epoxypropane; (2R)-2-methyloxirane; (R)-(+)-1,2-epoxypropane; (R)-(+)-propylene oxide; (R)-epoxypropane; (R)-methyloxirane

KEGG C11506; MetaCyc R-12-EPOXYPROPANE; ChEBI 28985

Formed in:
- NADH + O2 + H+ + Propene => H2O + NAD + (R)-1,2-Epoxypropane (rxn03994, EC 1.14.13.69)
- 2-(R)-Hydroxypropyl-CoM <=> CoM + (R)-1,2-Epoxypropane (rxn04014, EC 4.4.1.23)